CDON: pathway-derived functional interactions
Reactome functional interaction network. Organism: Homo sapiens.

CDON acts on [activation] GLI2.
CDON is acted on by [catalysis] MAP2K6.
CDON is functionally linked, without direction, to [same complex, same reaction, shared input] BOC, PTCH1, SHH.
CDON is functionally linked, without direction, to [same complex, shared input] ABL1, BNIP2, CDC42, CDH15, CDH2, CTNNA1, CTNNA2, CTNNB1, MAPK11, MAPK12, MAPK14, NEO1, NTN3, SPAG9.
CDON is functionally linked, without direction, to [same reaction] ARRB1, ARRB2, GAS1, GAS8, KIF3A, SMO.